Organism: Homo sapiens

Regulation collected from pathway and interaction resources:
- MST1 (Hepatocyte growth factor-like protein) activates [this gene product] [CellPhoneDB, CellTalkDB, DIP, DLRP, Fantom5, Guide2Pharma, HINT, HPMR, HPRD, ICELLNET, IntAct, Kirouac2010, Lit-BM-17, REACH, Ramilowski2015, SIGNOR, SignaLink3, Wang, connectomeDB2020, iTALK, scConnect; PMID 8062829, 9045873, 9374547, 22087277, 25193665, 905, 20689759, 12764615, 23331499]
- MET (Hepatocyte growth factor receptor) acts on [this gene product] [BEL-Large-Corpus, Cellinker, PhosphoSite, iPTMnet; PMID 28536399, 10871856, 11064459, 18836480, 20016000, 20726546, 24305878, 24739671]
- [this gene product] ([this gene product]) acts on [this gene product] [HINT, HPRD, Kinexus, NetPath, PhosphoSite, dbPTM, iPTMnet, phosphoELM; PMID 22087277, 25193665, 10871856, 16103119, 12919677]
- AKT1 (RAC-alpha serine/threonine-protein kinase) activates [this gene product] [CancerCellMap, HPRD, Kinexus, NCI-PID, PhosphoPoint, PhosphoSite, SIGNOR, SignaLink3, Wang, iPTMnet, phosphoELM; PMID 12919677, 14505491, 23331499]
- PPP1CA (Serine/threonine-protein phosphatase PP1-alpha catalytic subunit) acts on [this gene product] [InnateDB, Kinexus; PMID 14505491, 12919677]
- HYAL2 (Hyaluronidase-2) inhibits [this gene product] [HPRD, Wang; PMID 12676986]
- JAK2 (Tyrosine-protein kinase JAK2) acts on [this gene product] [HPRD, PhosphoPoint; PMID 14982882]
- Signalling regulators without a cited paper, each activates [this gene product]: AR [Cui2007, Wang]
- Signalling regulators without a cited paper, each acts on [this gene product]: [this gene product] [iPTMnet]; PDK1 [PhosphoSite, phosphoELM]
- Signalling regulators without a cited paper, each inhibits [this gene product]: SMAD4, TGFB1 [Wang]
- EGR1 (Early growth response protein 1) induces transcription of [this gene product] [ExTRI, Pavlidis2021; PMID 22095683, 23337910]
- NFKB1 complex induces transcription of [this gene product] [ExTRI, NTNU.Curated; PMID 18593918, 21659546]
- NFKB1+NFKB2 complex induces transcription of [this gene product] [ExTRI, NTNU.Curated; PMID 18593918, 21659546]
- NFKB1+REL complex induces transcription of [this gene product] [ExTRI, NTNU.Curated; PMID 18593918, 21659546]
- NFKB1+RELA complex induces transcription of [this gene product] [ExTRI, NTNU.Curated; PMID 18593918, 21659546]
- NFKB1+RELB complex induces transcription of [this gene product] [ExTRI, NTNU.Curated; PMID 18593918, 21659546]
- NFKB2 complex induces transcription of [this gene product] [ExTRI, NTNU.Curated; PMID 18593918, 21659546]
- NFKB2+REL complex induces transcription of [this gene product] [ExTRI, NTNU.Curated; PMID 18593918, 21659546]
- NFKB2+RELA complex induces transcription of [this gene product] [ExTRI, NTNU.Curated; PMID 18593918, 21659546]
- NFKB2+RELB complex induces transcription of [this gene product] [ExTRI, NTNU.Curated; PMID 18593918, 21659546]
- REL complex induces transcription of [this gene product] [ExTRI, NTNU.Curated; PMID 18593918, 21659546]
- RELA complex induces transcription of [this gene product] [ExTRI, NTNU.Curated; PMID 18593918, 21659546]
- RELA+RELB complex induces transcription of [this gene product] [ExTRI, NTNU.Curated; PMID 18593918, 21659546]
- RELB complex induces transcription of [this gene product] [ExTRI, NTNU.Curated; PMID 18593918, 21659546]
- REL+RELA complex induces transcription of [this gene product] [ExTRI, NTNU.Curated; PMID 18593918, 21659546]
- REL+RELB complex induces transcription of [this gene product] [ExTRI, NTNU.Curated; PMID 18593918, 21659546]
- RELA (Transcription factor p65) induces transcription of [this gene product] [ExTRI, NTNU.Curated; PMID 18593918]
- SMAD4 (SMAD family member 4) induces transcription of [this gene product] [ExTRI, NTNU.Curated; PMID 18310076]
- Small molecules without a cited paper, each acts on [this gene product]: 25141092, 5330286 [CancerDrugsDB]
- Phosphorylation at Tyr1198 by [this gene product] [KEA, RLIMS-P; PMID 16103119, 24739671]
- Phosphorylation at Tyr1238 by [this gene product] [HPRD, KEA, PhosphoSite, RLIMS-P, phosphoELM; PMID 10871856, 24086167]; MET [BEL-Large-Corpus, PhosphoSite; PMID 10871856]
- Phosphorylation at Tyr1239 by [this gene product] [HPRD, KEA, PhosphoSite, phosphoELM; PMID 10871856]; MET [BEL-Large-Corpus, PhosphoSite; PMID 10871856]
- Phosphorylation at Tyr1288 by [this gene product] [KEA; PMID 16103119]
- Phosphorylation at Tyr1353 by [this gene product] [HPRD, KEA, PhosphoSite, phosphoELM; PMID 10871856]; MET [BEL-Large-Corpus, PhosphoSite; PMID 10871856]
- Phosphorylation at Tyr1360 by [this gene product] [HPRD, KEA, PhosphoSite, phosphoELM; PMID 10871856]; MET [BEL-Large-Corpus, PhosphoSite; PMID 10871856]
- Phosphorylation at Ser1394 by AKT1 [KEA, NCI-PID, PhosphoSite, SIGNOR, phosphoELM; PMID 12919677, 14505491]; PPP1CA [KEA; PMID 12919677]; PDK1 [PhosphoSite, phosphoELM]
- Binding partners, no direction known: CBL [BioGRID, Lit-BM-17, SPIKE; PMID 12802274, 16740632, 18273061]

Intercellular roles and location: adhesion, cell adhesion, cell surface, extracellular, intracellular, plasma membrane, plasma membrane transmembrane, receptor, transmembrane, transmembrane predicted
NetPath pathways: Alpha6 Beta4 Integrin
SignaLink pathways: Receptor tyrosine kinase

Target: MST1R
Identifier: Q04912
Protein name: Macrophage-stimulating protein receptor